SAM4 (SGD:S000006194)
Organism: Saccharomyces cerevisiae S288C
Type: Gene Ontology causal activity model

Annotated activities:
- SAM4 has S-adenosylmethionine-homocysteine S-methyltransferase activity [direct assay: PMID 11013242]
- SAM4 acts in L-methionine cycle [direct assay: PMID 14189892]
- SAM4 has zinc ion binding [automatically integrated combinatorial: PMID 30358795]
Other statements:
- SAM4 (located in cytoplasm) [high throughput direct assay: PMID 14562095]
- SAM4 (located in nucleus) [high throughput direct assay: PMID 14562095]